Receptor: GPC1
Organism: Homo sapiens
Protein name: Glypican-1

Ligands in cell-cell communication lists:
1. COL18A1 (Collagen alpha-1(XVIII) chain): listed by Baccin 2019 (via LIANA), CellTalkDB, ConnectomeDB2025, EMBRACE (via LIANA), HPMR (via LIANA), LIANA consensus, LRdb, NicheNet v1, NicheNet v2, OmniPath ligrecextra, Ramilowski 2015, Raredon 2019, connectomeDB2020, iTALK; secreted ligand; literature supported; stimulation; Collagens; PMID 11336704
2. SLIT2 (Slit homolog 2 protein): listed by Baccin 2019 (via LIANA), CellTalkDB, Cellinker (via LIANA), ConnectomeDB2025, EMBRACE (via LIANA), LIANA consensus, LRdb, NicheNet v1, NicheNet v2, OmniPath ligrecextra, Ramilowski 2015, Raredon 2019, connectomeDB2020, iTALK; secreted ligand; literature supported; stimulation; SLIT; PMID 11375980, 10364234, 29317497
3. SLIT1 (Slit homolog 1 protein): listed by Baccin 2019 (via LIANA), CellTalkDB, Cellinker (via LIANA), ConnectomeDB2025, EMBRACE (via LIANA), LIANA consensus, LRdb, NicheNet v1, NicheNet v2, OmniPath ligrecextra, Ramilowski 2015, connectomeDB2020, iTALK; secreted ligand; literature supported; stimulation; PMID 10364234, 16713569
4. VEGFA (Vascular endothelial growth factor A, long form): listed by CellTalkDB, Cellinker (via LIANA), ConnectomeDB2025, EMBRACE (via LIANA), LIANA consensus, LRdb, NicheNet v1, NicheNet v2, OmniPath ligrecextra, Ramilowski 2015, connectomeDB2020, iTALK; secreted ligand; literature supported; predicted; growth factor; PMID 10196157
5. APP (Amyloid-beta precursor protein): listed by CellTalkDB, ConnectomeDB2025, EMBRACE (via LIANA), LIANA consensus, LRdb, NicheNet v1, NicheNet v2, OmniPath ligrecextra, Ramilowski 2015, connectomeDB2020, iTALK; plasma membrane; secreted ligand; literature supported; predicted; PMID 15084524
6. LAMA1 (Laminin subunit alpha-1): listed by CellTalkDB, EMBRACE (via LIANA), LIANA consensus, LRdb, NicheNet v1, OmniPath ligrecextra, Ramilowski 2015, iTALK; putative; predicted; PMID 32196115
7. SERPINC1 (Antithrombin-III): listed by CellTalkDB, EMBRACE (via LIANA), LIANA consensus, LRdb, NicheNet v2, OmniPath ligrecextra, Ramilowski 2015, iTALK; putative; PMID 32196115
8. NRG1 (Pro-neuregulin-1, membrane-bound isoform): listed by CellTalkDB, LIANA consensus, LRdb, NicheNet v1, OmniPath ligrecextra, Ramilowski 2015, iTALK; putative; predicted; PMID 32196115
9. TDGF1: listed by CellTalkDB, LIANA consensus, LRdb, NicheNet v1, NicheNet v2, Ramilowski 2015, iTALK; putative; predicted; growth factor; PMID 12649175
10. SHH (Sonic hedgehog protein): listed by CellTalkDB, ConnectomeDB2025, LIANA consensus; inferred from the human pair; PMID 23931997
11. BMP2 (Bone morphogenetic protein 2): listed by CellTalkDB, LIANA consensus; PMID 23624389
12. CRIPTO (Protein Cripto): listed by ConnectomeDB2025, OmniPath ligrecextra; PMID 12649175, 19013461
13. APOB (Apolipoprotein B-100): listed by NicheNet v1; predicted
14. APOE (Apolipoprotein E): listed by NicheNet v1; predicted
15. FGF1 (Fibroblast growth factor 1): listed by NicheNet v1; predicted
16. FGF2 (Fibroblast growth factor 2): listed by NicheNet v1; predicted
17. LRRTM4 (Leucine-rich repeat transmembrane neuronal protein 4): listed by ConnectomeDB2025; inferred from the human pair; PMID 23911103
18. PECAM1 (Platelet endothelial cell adhesion molecule): listed by NicheNet v1; predicted